Text mining of the figure suggests these Homo sapiens genes: MTOR, NRF1, CCL11, DCX

Caption: OAA effects and inter-effect relationships. OAA, a bioenergetic intermediate, affects bioenergetic flux. This produces a number of molecular changes. CREB phosphorylation and CREB activity increase, which in turn promotes the expression of PGC1 family member genes. AMPK and p38 MAP phosphorylation increase, and these activated kinases enhance PGC1α co-activator function. PGC1-induced co-activation of the NRF1 transcription factor stimulates COX4I1 production, while PGC1-induced co-activation of the ERRα transcription factor stimulates VEGF gene expression (). OAA-induced flux changes also stimulate the pro-growth insulin signaling pathway and reduce inflammation. The pro-growth effects of increased insulin pathway signaling and increased VEGF, in conjunction with a more favorable bioenergetic status and less inflammation, cooperatively stimulate hippocampal neurogenesis.
Paper: Oxaloacetate activates brain mitochondrial biogenesis, enhances the insulin pathway, reduces inflammation and stimulates neurogenesis. Heather M. Wilkins, et al. Hum Mol Genet. 2014 Dec 15;23(24):6528-6541. PMC4271074, Figure 8
Pathway figure: OAA effects and inter-effect relationships
